CACYBPP2 (Homo sapiens): relations recorded in Comparative Toxicogenomics Database

CACYBPP2 is affected by Arsenic [PMID 32525701].